Pathway figure: Helper T Cells in Psoriasis
Paper: The Role of Helper T Cells in Psoriasis. Peng Hu, et al. Front Immunol. 2021;12:788940. PMC8714744, F1

Caption: Immune dysfunction of psoriasis. Psoriasis is driven by many nonspecific triggers. Triggers such as infections and physical injury stimulate DCs to release pro-inflammatory factors (IL-23, TNF-α and IL-12). These cytokines in turn activate the IL-23 and/or IL-22 pathway to induce Th17 and/or Th22 cell differentiation, resulting in the production of numerous psoriatic cytokines, such as TNF-α, IFN-γ, IL-17 and IL-22, which act on keratinocytes to amplify psoriatic inflammation. In addition, skin infiltrating cells, such as γδT cells, contribute to the disease development via producing IL-17, and Treg cells and the Th17/Treg balance also play important roles in the pathogenesis of psoriasis.
